Reaction catalysed:
- a lipid-linked O antigen + a lipid A-core oligosaccharide = a lipopolysaccharide + a polyisoprenyl diphosphate
Pathways recorded on its proteins:
- Bacterial outer membrane biogenesis; lipopolysaccharide biosynthesis (3)

Swiss-Prot proteins (3 in 3 organisms):
- Escherichia coli (strain K12): waaL (P27243)
- Pseudomonas aeruginosa (strain ATCC 15692 / DSM 22644 / CIP 104116 / JCM 14847 / LMG 12228 / 1C / PRS 101 / PAO1): waaL (Q9HUG6)
- Salmonella typhimurium (strain LT2 / SGSC1412 / ATCC 700720): waaL (P26471)

This is EC 2.4.99.26, O-antigen ligase.
Class: Transferases (EC 2.-.-.-) > Glycosyltransferases (EC 2.4.-.-) > Transferring other glycosyl groups (EC 2.4.99.-)
Comments:
- This Gram-negative bacterial enzyme attaches the polymerized O antigen molecule to the outer core region of the lipid A-core oligosaccharide, finalizing the biosynthesis of the lipopolysaccharide.
- Prior to the reaction the two substrates are attached to the periplasmic-facing side of the inner membrane, and the enzyme transfers the O-antigen from its polyprenyl diphosphate membrane anchor (usually ditrans,octacis-undecaprenyl diphosphate) to a terminal sugar of the lipid A-core oligosaccharide.
- Despite the popular name 'ligase', the enzyme is not a real ligase, as the reaction does not involve the hydrolysis of a phosphate bond in a triphosphate.
- The enzyme is embedded in the inner membrane and often has 12 trans-membrane segments.
- It is a metal-independent inverting glycosyltransferase, and in some cases it can attach surface polymers other than O-antigens to the lipid A-core oligosaccharide.
